TGFB/Smad Signaling Pathway in Tubulointerstitial Fibrosis
TGF-β/Smad Signaling Pathway in Tubulointerstitial Fibrosis. Xiao-Yong Yu, et al. Front Pharmacol. 2022;13:860588. PMC8987592, F2

TGF-β1/Smad3 signaling regulates lncRNAs in renal fibrosis. (1) Erbb4-IR promotes renal fibrosis by suppressing miR-29b and downregulating Smad7. (2) lncRNA9884 is significantly upregulated in renal fibrosis. (3) The increased lncRNA Arid2-IR leads to ECM production in renal fibrosis. (4) lncRNA-ATB activates TGF-β/Smad2/3 pathway, thus promoting inflammation, cell apoptosis and senescence.

Possible Homo sapiens genes, matched automatically to the figure's text: SMAD2, SMAD3, TGFBR1, SMAD4, SMAD7
Possible Mus musculus genes, matched automatically to the figure's text: Tgfbr2, Smad2, Smad3, Tgfbr1, Smad4, Smad7
